UDP-glucose + Protopanaxatriol <=> UDP + Ginsenoside F1
KEGG reaction R12995

## Equation
UDP-glucose + Protopanaxatriol <=> UDP + Ginsenoside F1

## Compounds
- UDP (C00015, C9H14N2O12P2)
- UDP-glucose (C00029, C15H24N2O17P2)
- Protopanaxatriol (C20716, C30H52O4)
- Ginsenoside F1 (C20780, C36H62O9)

## Pathways
- Biosynthesis of various plant secondary metabolites (map00999)
- Biosynthesis of secondary metabolites (map01110)

## Enzymes
- ginsenoside F1 6-O-glucosyltransferase (EC 2.4.1.366)

## Orthologs
- ginsenoside F1 6-O-glucosyltransferase (UGTPg101, K23523)

## References
- Wei W et al. Characterization of Panax ginseng UDP-Glycosyltransferases Catalyzing Protopanaxatriol and Biosyntheses of Bioactive Ginsenosides F1 and Rh1 in Metabolically Engineered Yeasts. Mol Plant 8:1412-24 (2015) PMID:26032089
